Ndufv3 (MGI:MGI:1890894)
Organism: Mus musculus
Type: Gene Ontology causal activity model

Other statements:
- Ndufv3 (located in mitochondrion (part of brain)) [PMID 14651853]
- Ndufv3 (located in mitochondrion (part of heart)) [PMID 14651853]
- Ndufv3 (located in mitochondrion (part of liver)) [PMID 14651853]
- Ndufv3 (located in mitochondrion (part of metanephros)) [PMID 14651853]
- Ndufv3 (located in mitochondrion) [PMID 18614015]